Organism: Arabidopsis thaliana
Source: ATRM (Arabidopsis Transcriptional Regulatory Map)

Activated targets (1):
- PCL1 (AT3G46640), Homeodomain-like superfamily protein: PMID 18375597

Repressed targets (6):
- CRY2 (AT1G04400), cryptochrome 2: PMID 14605222, 17168895, 15037730, 14681523
- RVE7 (AT1G18330), Homeodomain-like superfamily protein: PMID 16473970
- FT (AT1G65480), PEBP (phosphatidylethanolamine-binding protein) family protein: PMID 18667727, 19011118, 20110261, 19695946, 16600915, 19582143, 19563438, 18250331, 21282611, 15014450, 19304997, 19154317
- AGL20 (AT2G45660), AGAMOUS-like 20: PMID 16600915, 18390846, 15618421, 15020744, 16623882, 12169635, 12940954
- TSF (AT4G20370), PEBP (phosphatidylethanolamine-binding protein) family protein: PMID 18667727, 20409274
- FD (AT4G35900), Basic-leucine zipper (bZIP) transcription factor family protein: PMID 16600915, 18390846, 17908925, 15618421, 15020744, 12169635, 16623882

Regulon: FLC regulon
Regulator gene: AT5G10140, K-box region and MADS-box transcription factor family protein
